RIM1 (SGD:S000007222)
GO-CAM causal activity model. Organism: Saccharomyces cerevisiae S288C.

Annotated activities:
- RIM1 acts in positive regulation of mitochondrial DNA replication [PMID 26184436]
- RIM1 acts in mitochondrial DNA replication [PMID 1324172]
- RIM1 has single-stranded DNA binding [PMID 1324172]
Other statements:
- RIM1 (located in mitochondrial nucleoid) [PMID 10869431]
- RIM1 (located in mitochondrion) [PMID 1324172]